Caption: A schematic diagram explains glucose metabolism of normal differentiated cells vs cancer cells. Normal differentiated cells can either catabolize glucose to CO2 and water via oxidative phosphorylation under oxygen sufficient conditions or to lactic acid mainly under hypoxic conditions. This generates up to 36 ATP vs 2 ATP molecules per glucose molecule respectively. However, cancerous cells catabolize glucose to lactic acid regardless of oxygen availability, a phenomenon titled as “Warburg effect” or “Aerobic glycolysis”. Multiple consecutive arrows indicate different metabolic steps and thick arrows depict the main metabolic pathway used in the cell.
Paper: Sirtuin 6 and metabolic genes interplay in Warburg effect in cancers. Nosayba Al-Azzam. J Clin Biochem Nutr. 2020 May;66(3):169-175. PMC7263929, Fig. 1
Pathway figure: Schematic diagram explains glucose metabolism of normal differentiated cells vs cancer cells
